rdh5 (ZFIN:ZDB-GENE-050208-411)
Organism: Danio rerio
Type: Gene Ontology causal activity model

Annotated activities:
- rdh5 acts causally upstream of or within vitamin A biosynthetic process [direct assay: PMID 16938888]
- rdh5 acts causally upstream of or within retina development in camera-type eye [mutant phenotype: PMID 16938888]
- rdh5 acts causally upstream of or within eye photoreceptor cell differentiation [mutant phenotype: PMID 16938888]